Trichothecenes
Mus musculus, Comparative Toxicogenomics Database, MeSH D014255

Trichothecenes results in increased expression of mRNA:
- Ccl2, Cxcl2, Il1b (PMID 24793808)
